The synthesis pathway from L-phenylalanine to noradrenaline including all its intermediary products
The Potential Influence of the Bacterial Microbiome on the Development and Progression of ADHD. Stephanie Bull-Larsen, et al. Nutrients. 2019 Nov;11(11):2805. PMC6893446, F2

The synthesis pathway from L-phenylalanine to noradrenaline including all its intermediary products. Dopamine acts as an important metabolite for the emotional response and reward system [].
